MNXR176073: RXN-11536.c

Reaction: NADP(+) + 6-deoxoteasterone + O2 = NADPH + teasterone + H2O
Not balanced or not checked.
Compounds:
- NADP(+) (MNXM5; chebi:58349), C21H25N7O17P3, charge -3, SMILES NC(=O)C1=CC=C[N+]([C@@H]2O[C@H](COP(=O)([O-])OP(=O)([O-])OC[C@H]3O[C@@H](N4C=NC5=C4N=CN=C5N)[C@H](OP(=O)([O-])[O-])[C@@H]3O)[C@@H](O)[C@H]2O)=C1
- 6-deoxoteasterone (MNXM735212; chebi:20716), C28H50O3, charge 0, SMILES CC(C)[C@H](C)[C@@H](O)[C@H](O)[C@@H](C)[C@H]1CC[C@H]2[C@@H]3CC[C@H]4C[C@@H](O)CC[C@]4(C)[C@H]3CC[C@]12C
- O2 (MNXM735438; chebi:15379), O2, charge 0, SMILES O=O
- NADPH (MNXM738702; chebi:57783), C21H26N7O17P3, charge -4, SMILES NC(=O)C1=CN([C@@H]2O[C@H](COP(=O)([O-])OP(=O)([O-])OC[C@H]3O[C@@H](N4C=NC5=C4N=CN=C5N)[C@H](OP(=O)([O-])[O-])[C@@H]3O)[C@@H](O)[C@H]2O)C=CC1
- teasterone (MNXM740746; chebi:26863), C28H48O4, charge 0, SMILES CC(C)[C@H](C)[C@@H](O)[C@H](O)[C@@H](C)[C@H]1CC[C@H]2[C@@H]3CC(=O)[C@H]4C[C@@H](O)CC[C@]4(C)[C@H]3CC[C@]12C
- H2O (WATER; mnx:WATER), H2O, charge 0, SMILES [H]O[H]

The same reaction in each source database:
- ModelSEED rxn21918 (RXN-11536.c): NADP + O2 + H+ + 6-Deoxoteasterone = H2O + NADPH + Teasterone
